ArgR regulon
Alteromonadales bacterium TW-7, RegPrecise 3

Biological process: Arginine biosynthesis; Arginine degradation
Effector: Arginine
Regulator family: ArgR
Regulator locus tag: ATW7_12338
Regulog: ArgR - Alteromonadales
Regulator type: Transcription factor
Regulation mode: repressor (activator)
Size: 12 genes in 5 operons
Method: comparative genomics reconstruction; positions are relative to the first gene's start codon

Regulated operons:
Operon gltB-gltD
  Sites: ATTGAATATTTATTCACT at -304 (score 5.3); TGTGAATATGTATTCAAA at -119 (score 4.8)
  gltB (ATW7_06903): Glutamate synthase [NADPH] large chain (EC 1.4.1.13)
  gltD (ATW7_06908): Glutamate synthase [NADPH] small chain (EC 1.4.1.13)
Operon argR
  Site: GCTGCATAATTATTCATT at -63 (score 5.1)
  argR (ATW7_12338): Arginine metabolism transcriptional regulator ArgR
Operon astC-astA-astD
  Sites: TGTGTTTAGGTATGCAAA at -251 (score 3.8); TGCAAATAGTTATTCACT at -239 (score 3.8)
  astC (ATW7_14971): Succinylornithine transaminase (EC 2.6.1.81)
  astA (ATW7_14966): Arginine N-succinyltransferase (EC 2.3.1.109)
  astD (ATW7_14961): Succinylglutamic semialdehyde dehydrogenase (EC 1.2.1.71)
Operon argC-argB-argF-argG-argH
  Sites: CCAAAATAACTATTCAAT at -213 (score 4.5); ATTGCATAACAATATAAA at -192 (score 4.7); GATGAATATCAATTCACT at -165 (score 4.6)
  argC (ATW7_10718): N-acetyl-gamma-glutamyl-phosphate reductase (EC 1.2.1.38)
  argB (ATW7_10713): Acetylglutamate kinase (EC 2.7.2.8)
  argF (ATW7_10708): Ornithine carbamoyltransferase (EC 2.1.3.3)
  argG (ATW7_10703): Argininosuccinate synthase (EC 6.3.4.5)
  argH (ATW7_10698): Argininosuccinate lyase (EC 4.3.2.1) / N-acetylglutamate synthase (EC 2.3.1.1)
Operon argE
  Sites: AGTGAATTGATATTCATC at -74 (score 4.3); TTTATATTGTTATGCAAT at -47 (score 4.4); ATTGAATAGTTATTTTGG at -26 (score 4.2)
  argE (ATW7_10723): Acetylornithine deacetylase (EC 3.5.1.16)
